alpha-Fluoro-beta-ureidopropionic acid
KEGG compound C16631
Also called: 2-Fluoro-3-ureidopropionic acid

[Properties]
* Formula: C4H7FN2O3
* Exact mass: 150.0441
* Mol weight: 150.11

[Reactions]
* 5,6-Dihydro-5-fluorouracil + H2O <=> alpha-Fluoro-beta-ureidopropionic acid (R08227, EC 3.5.2.2)
* alpha-Fluoro-beta-ureidopropionic acid + H2O <=> alpha-Fluoro-beta-alanine + CO2 + Ammonia (R08228, EC 3.5.1.6)

[Pathways]
* Drug metabolism - other enzymes (map00983)

[Cross-references]
* CAS: 5006-64-4
* PubChem: 51090957
* NIKKAJI: J128.647A
